Long-term depression
KEGG reference pathway map04730
Class: Organismal Systems > Nervous system

Cerebellar long-term depression (LTD), thought to be a molecular and cellular basis for cerebellar learning, is a process involving a decrease in the synaptic strength between parallel fiber (PF) and Purkinje cells (PCs) induced by the conjunctive activation of PFs and climbing fiber (CF). Multiple signal transduction pathways have been shown to be involved in this process. Activation of PFs terminating on spines in dendritic branchlets leads to glutamate release and activation of both AMPA and mGluRs. Activation of CFs, which make multiple synaptic contacts on proximal dendrites, also via AMPA receptors, opens voltage-gated calcium channels (VGCCs) and causes a generalized influx of calcium. These cellular signals, generated from two different synaptic origins, trigger a cascade of events culminating in a phosphorylation-dependent, long-term reduction in AMPA receptor sensitivity at the PF-PC synapse. This may take place either through receptor internalization and/or through receptor desensitization.

Interactions and regulation
- NOS1 is linked to GUCY1A/GUCY1B and HRAS/KRAS/NRAS via Nitric oxide.
- HRAS/KRAS/NRAS activates BRAF/RAF1/ARAF.
- BRAF/RAF1/ARAF activates MAP2K1/MAP2K2.
- MAP2K1/MAP2K2 activates ERK.
- ERK activates PLA2G4.
- PLA2G4 is linked to PRKCA/PRKCB/PRKCG via Arachidonate.
- PRKCA/PRKCB/PRKCG is linked to CACNA1A via Calcium cation.
- CACNA1A is linked to Calcium cation via PRKCA/PRKCB/PRKCG.
- GUCY1A/GUCY1B is linked to PRKG1/PRKG2 via 3',5'-Cyclic GMP.
- PRKG1/PRKG2 activates PPP1R17.
- PPP1R17 inhibits PPP2R1/PPP2C.
- PPP2R1/PPP2C inhibits MAP2K1/MAP2K2, ERK and PRKCA/PRKCB/PRKCG.
- GRID2 is linked to L-Glutamate (relation type not given).
- GRM1 is linked to L-Glutamate (relation type not given).
- GRM1 activates GNA12 group (GNA12, GNAO, GNAZ, GNAI, GNAS, GNA13) and GNAQ/GNA11.
- GNAQ/GNA11 activates PLCB.
- PLCB is linked to PRKCA/PRKCB/PRKCG via Diacylglycerol.
- PLCB is linked to ITPR1/ITPR2/ITPR3 via D-myo-Inositol 1,4,5-trisphosphate.
- GNA12 group activates PLA2G4.
- GRIA1/GRIA2/GRIA3 is linked to L-Glutamate (relation type not given).
- GRIA1/GRIA2/GRIA3 activates LYN.
- LYN activates PRKCA/PRKCB/PRKCG.
- RYR1 is linked to Calcium cation and CACNA1A via PRKCA/PRKCB/PRKCG.
- CRH activates CRHR1.
- CRHR1 activates GNA12 group.
- IGF1 activates IGF1R.
- IGF1R activates GNA12 group.

Orthologs on the map
- classical protein kinase C alpha type (PRKCA, K02677) [EC 2.7.11.13]: human PRKCA, PRKCB, PRKCG; budding yeast PKC1
- GTPase HRas (HRAS, K02833): human HRAS
- serine/threonine-protein phosphatase 2A regulatory subunit A (PPP2R1, K03456): human PPP2R1A, PPP2R1B; budding yeast TPD3
- voltage-dependent calcium channel P/Q type alpha-1A (CACNA1A, CAV2.1, K04344): human CACNA1A
- guanine nucleotide-binding protein subunit alpha-12 (GNA12, K04346): human GNA12
- B-Raf proto-oncogene serine/threonine-protein kinase (BRAF, K04365) [EC 2.7.11.1]: human BRAF
- RAF proto-oncogene serine/threonine-protein kinase (RAF1, K04366) [EC 2.7.11.1]: human RAF1
- mitogen-activated protein kinase kinase 1 (MAP2K1, MEK1, K04368) [EC 2.7.12.2]: human MAP2K1
- mitogen-activated protein kinase kinase 2 (MAP2K2, MEK2, K04369) [EC 2.7.12.2]: human MAP2K2
- mitogen-activated protein kinase 1/3 (ERK, MAPK1_3, K04371) [EC 2.7.11.24]: human MAPK1, MAPK3; budding yeast FUS3, KSS1
- serine/threonine-protein phosphatase 2A catalytic subunit (PPP2C, K04382) [EC 3.1.3.16]: human PPP2CA, PPP2CB; budding yeast PPH21, PPH22
- guanine nucleotide-binding protein G(o) subunit alpha (GNAO, G-ALPHA-O, K04534): human GNAO1
- guanine nucleotide-binding protein G(z) subunit alpha (GNAZ, K04535): human GNAZ
- corticotropin releasing hormone receptor 1 (CRHR1, K04578): human CRHR1
- metabotropic glutamate receptor 1 (GRM1, K04603): human GRM1
- guanine nucleotide-binding protein G(i) subunit alpha (GNAI, K04630): human GNAI1, GNAI2, GNAI3; budding yeast GPA2
- guanine nucleotide-binding protein G(s) subunit alpha (GNAS, K04632): human GNAS
- guanine nucleotide-binding protein G(q) subunit alpha (GNAQ, K04634): human GNAQ
- guanine nucleotide-binding protein subunit alpha-11 (GNA11, K04635): human GNA11
- guanine nucleotide-binding protein subunit alpha-13 (GNA13, K04639): human GNA13
- inositol 1,4,5-triphosphate receptor type 1 (ITPR1, K04958): human ITPR1
- inositol 1,4,5-triphosphate receptor type 2 (ITPR2, K04959): human ITPR2
- inositol 1,4,5-triphosphate receptor type 3 (ITPR3, K04960): human ITPR3
- ryanodine receptor 1 (RYR1, K04961): human RYR1
- insulin-like growth factor 1 receptor (IGF1R, CD221, K05087) [EC 2.7.10.1]: human IGF1R
- glutamate receptor 1 (GRIA1, K05197): human GRIA1
- glutamate receptor 2 (GRIA2, K05198): human GRIA2
- glutamate receptor 3 (GRIA3, K05199): human GRIA3
- glutamate receptor delta-2 subunit (GRID2, K05207): human GRID2
- corticotropin-releasing hormone (CRH, K05256): human CRH
- insulin-like growth factor 1 (IGF1, K05459): human IGF1
- tyrosine-protein kinase Lyn (LYN, K05854) [EC 2.7.10.2]: human LYN
- phosphatidylinositol phospholipase C, beta (PLCB, K05858) [EC 3.1.4.11]: human PLCB1, PLCB2, PLCB3, PLCB4
- cGMP-dependent protein kinase 1 (PRKG1, K07376) [EC 2.7.11.12]: human PRKG1, PRKG2
- GTPase KRas (KRAS, KRAS2, K07827): human KRAS; budding yeast RAS2, RAS1
- GTPase NRas (NRAS, K07828): human NRAS
- protein phosphatase 1 regulatory subunit 17 (PPP1R17, GSBS, K08067): human PPP1R17
- A-Raf proto-oncogene serine/threonine-protein kinase (ARAF, ARAF1, K08845) [EC 2.7.11.1]: human ARAF
- guanylate cyclase soluble subunit alpha (GUCY1A, K12318) [EC 4.6.1.2]: human GUCY1A2, GUCY1A1
- guanylate cyclase soluble subunit beta (GUCY1B, K12319) [EC 4.6.1.2]: human GUCY1B1
- nitric-oxide synthase, brain (NOS1, K13240) [EC 1.14.13.39]: human NOS1
- cytosolic phospholipase A2 (PLA2G4, CPLA2, K16342) [EC 3.1.1.4]: human PLA2G4B, PLA2G4E, PLA2G4F, PLA2G4D, PLA2G4A, PLA2G4C, JMJD7-PLA2G4B
- cGMP-dependent protein kinase 2 (PRKG2, K19477) [EC 2.7.11.12]: human PRKG2
- classical protein kinase C beta type (PRKCB, K19662) [EC 2.7.11.13]: human PRKCB
- classical protein kinase C gamma type (PRKCG, K19663) [EC 2.7.11.13]: human PRKCG

Compounds
- L-Glutamate (C00025)
- Calcium cation (C00076)
- Diacylglycerol (C00165)
- Arachidonate (C00219)
- Nitric oxide (C00533)
- 1,2-Diacyl-sn-glycerol (C00641)
- 3',5'-Cyclic GMP (C00942)
- D-myo-Inositol 1,4,5-trisphosphate (C01245)
- Sodium cation (C01330)

Network elements (human)
- mGluR1-TRPC3 signaling pathway (N00953)

Related pathways
- Calcium signaling pathway (map04020)
- Glutamatergic synapse (map04724)

Cross-references
- GO: 0048169

References
- Ito M. The molecular organization of cerebellar long-term depression. Nat Rev Neurosci 3:896-902 (2002) doi:10.1038/nrn962
- Ito M. Cerebellar long-term depression: characterization, signal transduction, and functional roles. Physiol Rev 81:1143-95 (2001) doi:10.1152/physrev.2001.81.3.1143
- Purves D and Augustine GJ (ed). Neuroscience Sunderland, Mass.:Sinauer Associates (2004)
- Daniel H et al. Cellular mechanisms of cerebellar LTD. Trends Neurosci 21:401-7 (1998) PMID:9735948
- Levenes C et al. Long-term depression of synaptic transmission in the cerebellum: cellular and molecular mechanisms revisited. Prog Neurobiol 55:79-91 (1998) PMID:9602501
- Metzger F and Kapfhammer JP. Protein kinase C: its role in activity-dependent Purkinje cell dendritic development and plasticity. Cerebellum 2:206-14 (2003) doi:10.1080/14734220310016150
- PubMed ids linked to this entry: 11427694, 12415297, 14509570, 9602501, 9735948
